PAM16 (SGD:S000003640)
Organism: Saccharomyces cerevisiae S288C
Type: Gene Ontology causal activity model

Annotated activities:
- PAM16 acts in protein import into mitochondrial matrix [mutant phenotype: PMID 14981506]
- PAM16 has protein domain specific binding [direct assay: PMID 16105940]
Other statements:
- PAM16 (located in mitochondrion) [high throughput direct assay: PMID 14576278]
- PAM16 (part of PAM complex, Tim23 associated import motor) [direct assay: PMID 14981507]
- PAM16 (part of TIM23 mitochondrial import inner membrane translocase complex) [direct assay: PMID 14981506]